GASSH (cpd24631) in ModelSEED biochemistry

formula C10H18N4O5S2, charge 0, mass 338.0; SMILES NC(=O)CNC(=O)[C@H](CSS)NC(=O)CC[C@H]([NH3+])C(=O)[O-]; InChIKey BGNRTMCCDBRFLL-WDSKDSINSA-N

Synonyms: glutathione amide perthiol

MetaCyc CPD-6403

Formed in:
- H2S + Glutathione amide => H+ + GASSH (rxn24196)
- H2S + Glutathione amide + Acceptor <=> GASSH + Donor-H2 (rxn45545, EC 1.8.99.-)